Reaction: 1-18:1-2-16:2-monogalactosyldiacylglycerol (MNXM7972) [side 1] = 1-18:1-2-16:2-monogalactosyldiacylglycerol (MNXM7972) [side 2]
Mass and charge balanced. Transport between compartments.
Compounds:
- 1-18:1-2-16:2-monogalactosyldiacylglycerol (MNXM7972; metacycM:CPD-8077), C43H76O10, charge 0, SMILES CCCCC/C=C\C/C=C\CCCCCC(=O)O[C@H](COC(=O)CCCCCCC/C=C\CCCCCCCC)CO[C@@H]1O[C@H](CO)[C@H](O)[C@H](O)[C@H]1O

The same reaction in each source database:
- ModelSEED: 1-(9Z-octadecenoyl)-2-(7Z,10Z-hexadecadienoyl)-3-O-beta-D-galactosyl-sn-glycerol [inside] = 1-(9Z-octadecenoyl)-2-(7Z,10Z-hexadecadienoyl)-3-O-beta-D-galactosyl-sn-glycerol [outside]

Names: TR_met649_c_r; TR_met649_c_p

Source identifiers: ModelSEED rxn32240, ModelSEED rxn32241
MetaNetX MNXR180122
